Relations of Homo sapiens TMEM87A in Comparative Toxicogenomics Database, through Pathway Commons

TMEM87A is affected by (-)-demecolcine [PMID 23649840]; 17beta-estradiol [PMID 19167446]; 17beta-hydroxy-5alpha-androstan-3-one [PMID 29581250]; 2-deoxy-D-glucose [PMID 33770205]; 2-methylcholine [PMID 21179406]; Bisphenol B [PMID 34186270]; FR900359 [PMID 37730182]; Resveratrol [PMID 23557933]; acrylamide [PMID 32763439]; arsenite(3-) [PMID 22959463]; benzene [PMID 19162166]; benzo[a]pyrene diol epoxide I [PMID 19150397]; bis(2-ethylhexyl) phthalate [PMID 31163220]; bisphenol A [PMID 34186270]; bisphenol F [PMID 34186270]; bleomycin A2 [PMID 33770205]; butyric acid [PMID 33770205]; chloropicrin [PMID 26352163]; copper(II) sulfate [PMID 19549813]; coumarin [PMID 35688186]; cyclosporin A [PMID 20106945]; dicrotophos [PMID 28302478]; doxorubicin [PMID 29803840]; formaldehyde [PMID 23649840]; hydrogen peroxide [PMID 20044591].
TMEM87A is affected by ozone [PMID 35430440]; paracetamol [PMID 29067470]; pentanal [PMID 26079696]; ribonucleotide; silicon dioxide [PMID 25895662]; temozolomide [PMID 31758290]; thapsigargin [PMID 33770205]; trichostatin A [PMID 28542535]; valproic acid [PMID 23179753, 25979313, 27188386, 29154799].